Causal activity model. Organism: Homo sapiens, Human herpesvirus 8 strain GK18.

1. molecular sequestering activity, enabled by ORF37 [direct assay: PMID 37364111]
   input: AIM2 [PMID 37364111]
   occurs in: host cell cytoplasm [PMID 37364111]
   part of: negative regulation of AIM2 inflammasome complex assembly [PMID 37364111]
   directly negatively regulates (-) step 2 (AIM2 double-stranded DNA binding) [direct assay: PMID 37364111]

2. double-stranded DNA binding, enabled by AIM2 [direct assay: PMID 19158675]
   occurs in: cytoplasm [PMID 19158676]
   part of: AIM2 inflammasome complex assembly [PMID 26197926]
   directly positively regulates (+) step 3 (PYCARD protein-macromolecule adaptor activity) [direct assay: PMID 19158675]

3. protein-macromolecule adaptor activity, enabled by PYCARD (part of AIM2 inflammasome complex) [direct assay: PMID 17349957]
   input: CASP1 [PMID 17349957]
   part of: NLRP3 inflammasome complex assembly [PMID 27432880]

Gene products: AIM2, CASP1, ORF37, PYCARD

Model: KSHV-ORF37 inhibition of host inflammasome activation via AIM2 (Human-HHV8)